Pathway figure: Models for ECT-2 activation and its role in activating the EGFR/RAS/MAPK pathway
Paper: The Caenorhabditis elegans homologue of the proto-oncogene ect-2 positively regulates RAS signalling during vulval development. Stefano Canevascini, et al. EMBO Rep. 2005 Dec;6(12):1169-1175. PMC1369209, F3
Automatic matches of the figure's words to Caenorhabditis elegans gene names (unchecked): lin-3, let-23, ect-2, sem-5, sos-1, let-60, lin-45, mek-2, mpk-1
Automatic matches of the figure's words to Homo sapiens gene names (unchecked): EGF, EGFR, ECT2, GRB2

Caption: Models for ECT-2 activation and its role in activating the EGFR/RAS/MAPK pathway. (A) Model for the autoinhibitory function of the second BRCT domain and the effect of the zh8gf mutation (symbolized by a star). (B) Crosstalk between ECT-2 and the RAS/MAPK pathway. EGF, epidermal growth factor; EGFR, EGF receptor; GEF, guanine nucleotide exchange factor; MAPK, mitogen-activated protein kinase; MEK, mitogen-activated protein kinase kinase.
